Type: protein
Organism: Homo sapiens

Targets:
1. [this protein] up-regulates the activity of GNA15 by binding. PMID 37742189
2. [this protein] up-regulates the activity of GNAO1 by binding. PMID 37742189
3. [this protein] up-regulates the activity of GNAQ by binding. PMID 37742189
4. [this protein] up-regulates the activity of GNAS by binding. PMID 37742189

Regulator: SCTR
Identifier: P47872
Protein name: Secretin receptor